Relations of Homo sapiens PIGA in Comparative Toxicogenomics Database, through Pathway Commons
This database curates links between chemicals and genes. Its gene-to-gene pairs are inferred by rule, often only because both genes are linked to the same chemical, so the cited papers may not show a direct effect.

PIGA has its state changed by CXCL8 [PMID 20202993, 22052432, 24105957, 28111842, 28238931, 28461126]; HSPA1A [PMID 20202993, 22052432, 24105957, 28111842, 28461126, 31730894]; SLC31A1 [PMID 21826740, 25594011].
PIGA is affected by (-)-epigallocatechin 3-gallate [PMID 16084531, 22079256]; 1,2-dichloroethylene [PMID 32199159]; 17beta-estradiol [PMID 20106945]; 2,3',4,4',5-Pentachlorobiphenyl [PMID 32199159]; 2,3,7,8-tetrachlorodibenzodioxine [PMID 21632981, 33387578]; CGP 52608 [PMID 28238834]; CH-223191 [PMID 28655636]; Copper [PMID 20971185]; Gold [PMID 25523186]; Lactic Acid [PMID 30851411]; N(alpha)-methyl-L-tryptophan [PMID 31054353]; N-acetyl-L-cysteine [PMID 16084531]; amiodarone [PMID 19774075]; aristolochic acid A [PMID 33212167]; benzo[a]pyrene [PMID 20202993, 22052432, 24105957, 27901495, 28111842, 28461126]; benzo[a]pyrene diol epoxide I [PMID 20018196]; carbamazepine [PMID 25979313, 36995427]; cisplatin [PMID 21826740, 27392435]; cobalt dichloride [PMID 19376846]; copper(II) sulfate [PMID 19549813]; cyclosporin A [PMID 20106945, 27989131]; dicrotophos [PMID 28302478]; doxorubicin [PMID 29803840]; etoposide [PMID 21826740]; nickel atom [PMID 23195993].
PIGA is affected by paracetamol [PMID 21420995, 33387578]; potassium chromate [PMID 22079256]; sodium arsenite [PMID 28595984, 34032870]; sunitinib [PMID 31533062]; trichostatin A [PMID 28542535]; valproic acid [PMID 17292431, 21427059, 23179753, 25979313, 27188386, 29154799].
PIGA is in a complex with RORA.